pectin degradation locus of Dickeya chrysanthemi (PUL0034)

Experimentally studied polysaccharide utilization locus (dbCAN-PUL).
Substrate: pectin
Direction: degradation
Organism: Dickeya chrysanthemi
Genome: CP001655.1, 2245522-2247504
Loci: Dd1591_1964-Dd1591_1965
Evidence: enzyme activity assay
PMID: 12730169
Paper: PaeX, a second pectin acetylesterase of Erwinia chrysanthemi 3937. 12730169, J Bacteriol. 2003 May;185(10):3091-100. doi: 10.1128/JB.185.10.3091-3100.2003.

Erwinia chrysanthemi causes soft-rot diseases of various plants by enzymatic degradation of the pectin in plant cell walls. Pectin is a complex polysaccharide. The main chain is constituted of galacturonate residues, and some of them are modified by methyl and/or acetyl esterification. Esterases are necessary to remove these modifications and, thus, to facilitate the further degradation of the polysaccharidic chain. In addition to PaeY, the first pectin acetylesterase identified in the E. chrysanthemi strain 3937, we showed that this bacterium produces a second pectin acetylesterase encoded by the gene paeX. The paeX open reading frame encodes a 322-residue precursor protein of 34,940 Da, including a 21-amino-acid signal peptide. Analysis of paeX transcription, by using gene fusions, revealed that it is induced by pectic catabolic products and affected by catabolite repression. The expression of paeX is regulated by the repressor KdgR, which controls all the steps of pectin catabolism; by the repressor PecS, which controls most of the pectinase genes; and by catabolite regulatory protein, the global activator of sugar catabolism. The paeX gene is situated in a cluster of genes involved in the catabolism and transport of pectic oligomers. In induced conditions, the two contiguous genes kdgM, encoding an oligogalacturonate-specific porin, and paeX are both transcribed as an operon from a promoter proximal to kdgM, but transcription of paeX can also be uncoupled from that of kdgM in noninduced conditions. PaeX is homologous to the C-terminal domain of the Butyrivibrio fibriosolvens xylanase XynB and to a few bacterial esterases. PaeX contains the typical box (GxSxG) corresponding to the active site of the large family of serine hydrolases. Purified PaeX releases acetate from various synthetic substrates and from sugar beet pectin. The PaeX activity increased after previous depolymerization and demethylation of pectin, indicating that its preferred substrates are nonmethylated oligogalacturonides. PaeX is mostly found in the periplasmic space of E. chrysanthemi. These data suggest that PaeX is mainly involved in the deacetylation of esterified oligogalacturonides that enter the periplasm by the KdgM porin.

Genes in order:

Dd1591_1964, 1-927 (-): pectin acetylesterase
Dd1591_1965, 1264-1983 (-): transporter, TC 1.B.35.1.1